Pathway figure: Proteins encoded by genes analyzed in this study in the inhibition of the Wnt signaling
Paper: Wnt pathway antagonists, SFRP1, SFRP2, SOX17, and PPP2R2B, are methylated in gliomas and SFRP1 methylation predicts shorter survival. Aleksandra Majchrzak-Celińska, et al. J Appl Genet. 2016;57:189-197. PMC4830852, F1
Possible Homo sapiens genes, matched automatically to the figure's text: SFRP1, DKK1, SFRP2, CTNNB1, SOX17, DACH1, PPP2R2B, CCND1

Caption: The role of proteins encoded by genes analyzed in this study in the inhibition of the Wnt signaling. The secreted Frizzled-related proteins sFRP1 and sFRP2 are receptors for secreted Wnt proteins, as well as other ligands. The interaction between sFRPs and Wnt proteins prevents the latter from binding the Frizzled receptors (Pannone et al. ). The Wnt inhibitor Dkk1 encoded by the DKK1 gene acts also at the cell membrane level through binding the Frizzled co-receptor LRP, causing its internalization (Zhou et al. ). The protein encoded by the PPP2R2B gene is a part of the β-catenin degrading complex (Tan et al. ). The last two proteins encoded by the SOX17 and DACH1 genes act as transcription factors inhibiting the expression of the Wnt pathway target genes. SOX17 also degrades β-catenin independently of the degrading complex (Sinner et al. ), while DACH1 inhibits the expression of the Frizzled receptor protein (Wu et al. ; Yan et al. )
